A compound

[Properties]
Formula: C10H10O4
Exact mass: 194.0579
Mol weight: 194.18

Name of this compound: 2,4,8-Trihydroxy-1-tetralone
KEGG compound C09974

[Cross-references]
CAS: 88899-02-9
PubChem: 12160
ChEBI: 901
KNApSAcK: C00003020
J-GLOBAL: J2.771.415C
